Paraoxon
Homo sapiens, Comparative Toxicogenomics Database, MeSH D010261

Paraoxon results in increased expression of mRNA:
- ACBD5, ACTG1P4, BMP8B, CCR6, CXCL5, ERV18-1, GCLM, ILDR1, KIRREL2, LAT2, LINC03124, NACA4P, PARP4, PCED1B-AS1, PCNX4, PFN1P2, PTK2B, RNF113B, RPL13AP17, SCD5, SET, TTC16, YY2 (PMID 24413757)
- PDGFA, TGFB1, TNF (PMID 30978295)
- AHR (PMID 18519978)
- FOS (PMID 21787676)

Paraoxon results in decreased expression of mRNA:
- AKAP12, AXIN2, CCDC177, FGFR1, H2AC4, H4C5, LINC02817, LUZP6, SRGAP2B, UBE2Z, YAP1 (PMID 24413757)
- CHRM1, CHRM2, CHRM3 (PMID 21787676)

Paraoxon results in decreased expression of protein:
- ENO1, H2AC12, H2BC21, HSP90AA1, HSP90AB1, PHB1 (PMID 20931991)
- GAP43, NEFH, SYN1, SYP (PMID 27939611)
- ABCA1 (PMID 25250848)

Paraoxon results in increased expression of protein:
- ACTB, ARHGDIA, ATP5F1B, HNRNPC, ILF2, LMNB2, TPM4, TUFM, ZFYVE19 (PMID 20931991)
- ACHE (PMID 21787676)

Paraoxon results in decreased activity of protein:
- CES1, CES2, CES3 (PMID 11950785)
- ACHE (PMID 15876422)
- BCHE (PMID 16213467)
- ESR1 (PMID 22562034)
- LIPA (PMID 25250848)
- PNLIPRP2 (PMID 17401110)
- PNPLA6 (PMID 9268605)

Paraoxon binds to protein:
- DDC, GAD1, GAD2, HDC (PMID 35151785)
- ALB (PMID 15525694)
- BCHE (PMID 18514178)

Paraoxon results in increased expression of:
- GSS, GSTM2, GSTT2, SOD2 (PMID 24486155)

Paraoxon results in increased activity of protein:
- CASP3 (PMID 11032765)
- PON1 (PMID 18519978)

Paraoxon results in decreased activity of protein mutant form:
- ACHE (PMID 20382137)

Paraoxon results in increased phosphorylation of protein:
- ACHE (PMID 20412789)

Paraoxon binds to protein modified form:
- BCHE (PMID 18514178)

Interactions in context:
- 1,3-bis(2-hydroxyiminomethylpyridinium)propane inhibits the reaction [Paraoxon results in decreased activity of ACHE protein] (PMID 26210933)
- 1-((4-(aminocarbonyl)pyridinio)trimethylene)-2-((hydroxyimino)methyl)pyridinium inhibits the reaction [Paraoxon results in decreased activity of ACHE protein] (PMID 26210933)
- 1,4-bis(2-hydroxyiminomethylpyridinium)butane inhibits the reaction [Paraoxon results in decreased activity of ACHE protein] (PMID 26210933)
- 1,4-bis(4-hydroxyiminomethylpyridinium)butane dibromide inhibits the reaction [Paraoxon results in decreased activity of ACHE protein] (PMID 26210933)
- 1-(4-carbamoylpyridinium)-4-(4-hydroxyiminomethylpyridinium)but-2-ene inhibits the reaction [Paraoxon results in decreased activity of ACHE protein] (PMID 26210933)
- 1-(4-hydroxyiminomethylpyridinium)-3-(carbamoylpyridinium) propane dibromide inhibits the reaction [Paraoxon results in decreased activity of ACHE protein] (PMID 26210933)
- 1-(4-hydroxyiminomethylpyridinium)-3-pyridiniumpropane inhibits the reaction [Paraoxon results in decreased activity of ACHE protein] (PMID 26210933)
- 1-(4-hydroxyiminomethylpyridinium)-4-(4-carbamoylpyridinium)butane inhibits the reaction [Paraoxon results in decreased activity of ACHE protein] (PMID 26210933)
- 4-amino-2-((diethylamino)methyl)phenol analog inhibits the reaction [Paraoxon results in decreased activity of ACHE protein] (PMID 30312685)
- 4-(aminocarbonyl)-1-(3-(4-((E)-(hydroxyimino)methyl)pyridinium-1-yl)propyl)pyridinium dibromide inhibits the reaction [Paraoxon results in decreased activity of ACHE protein] (PMID 16193529)
- [alpha-Tocopherol co-treated with Paraoxon] results in decreased activity of ACHE protein (PMID 34506764)
- Amodiaquine analog inhibits the reaction [Paraoxon results in decreased activity of ACHE protein] (PMID 29614332)
- Amodiaquine inhibits the reaction [Paraoxon results in decreased activity of ACHE protein] (PMID 29614332)
- asoxime chloride affects the reaction [Paraoxon results in decreased activity of ACHE protein] (PMID 17370251)
- asoxime chloride inhibits the reaction [Paraoxon results in decreased activity of ACHE protein] (PMID 20971170, 22230262, 26210933)
- Atropine inhibits the reaction [Paraoxon results in increased expression of ACHE protein] (PMID 21787676)
- BCHE protein inhibits the reaction [Paraoxon results in decreased activity of ACHE protein] (PMID 23178380)
- Cholinesterase Reactivators inhibits the reaction [Paraoxon binds to and results in decreased activity of ACHE protein] (PMID 22975155)
- diacetylmonoxime inhibits the reaction [Paraoxon binds to and results in decreased activity of ACHE protein] (PMID 22975155)
- Fullerenes analog inhibits the reaction [Paraoxon results in decreased activity of ACHE protein] (PMID 20888407)
- Glucosides inhibits the reaction [Paraoxon results in decreased activity of ACHE protein] (PMID 20227398)
- HLo 7 inhibits the reaction [Paraoxon results in decreased activity of ACHE protein] (PMID 26210933, 8783813)
- HS 3 inhibits the reaction [Paraoxon results in decreased activity of ACHE protein] (PMID 26210933)
- isonitrosoacetone inhibits the reaction [Paraoxon binds to and results in decreased activity of ACHE protein] (PMID 22975155)
- isonitrosoacetone inhibits the reaction [Paraoxon results in decreased activity of ACHE protein] (PMID 21930118)
- K075 compound inhibits the reaction [Paraoxon results in decreased activity of ACHE protein] (PMID 26210933)
- K117 compound inhibits the reaction [Paraoxon results in decreased activity of ACHE protein] (PMID 26210933)
- K127 compound inhibits the reaction [Paraoxon results in decreased activity of ACHE protein] (PMID 26210933)
- methamidophos promotes the reaction [Paraoxon results in decreased activity of ACHE protein] (PMID 19371630)
- Metoclopramide inhibits the reaction [Paraoxon binds to and results in decreased activity of ACHE protein] (PMID 12518340)
- Metoclopramide inhibits the reaction [Paraoxon results in decreased activity of ACHE protein] (PMID 16193528)
- N,N'-monomethylenebis(pyridiniumaldoxime) inhibits the reaction [Paraoxon binds to and results in decreased activity of ACHE protein] (PMID 22975155)
- N,N'-monomethylenebis(pyridiniumaldoxime) inhibits the reaction [Paraoxon results in decreased activity of ACHE protein] (PMID 20971170, 26210933)
- Obidoxime Chloride inhibits the reaction [Paraoxon results in decreased activity of ACHE protein] (PMID 17370251, 18617161, 20971170)
- Paraoxon binds to and results in decreased activity of ACHE protein (PMID 12518340, 14635269, 15669026)
- [Paraoxon co-treated with Dichlorvos] results in decreased activity of ACHE protein (PMID 4859365)
- Paraoxon promotes the reaction [methamidophos results in decreased activity of ACHE protein] (PMID 19371630)
- Paraoxon results in decreased expression of and results in decreased activity of ACHE protein (PMID 28174098)
- [Polyethylene Glycols binds to PON1 protein] inhibits the reaction [Paraoxon results in decreased activity of ACHE protein] (PMID 22414384)
- PON1 protein inhibits the reaction [Paraoxon results in decreased activity of ACHE protein] (PMID 22414384)
- pralidoxime inhibits the reaction [Paraoxon binds to and results in decreased activity of ACHE protein] (PMID 22975155)
- pralidoxime inhibits the reaction [Paraoxon results in decreased activity of ACHE protein] (PMID 20227398, 20382137, 20971170)
- pralidoxime inhibits the reaction [Paraoxon results in decreased activity of ACHE protein mutant form] (PMID 20382137)
- pyridine-2-aldoxime analog inhibits the reaction [Paraoxon results in decreased activity of ACHE protein] (PMID 26210933)
- pyridine-4-aldoxime analog inhibits the reaction [Paraoxon results in decreased activity of ACHE protein] (PMID 26210933)
- pyridine-4-aldoxime inhibits the reaction [Paraoxon results in decreased activity of ACHE protein] (PMID 20227398)
- pyridoxaloxime analog inhibits the reaction [Paraoxon results in decreased activity of ACHE protein] (PMID 27693733)
- Ranitidine inhibits the reaction [Paraoxon results in decreased activity of ACHE protein] (PMID 16193528)
- RS194B analog inhibits the reaction [Paraoxon binds to and results in decreased activity of ACHE protein] (PMID 22975155)
- RS194B inhibits the reaction [Paraoxon binds to and results in decreased activity of ACHE protein] (PMID 22975155)
- RS41A inhibits the reaction [Paraoxon binds to and results in decreased activity of ACHE protein] (PMID 22975155)
- Tiapamil Hydrochloride inhibits the reaction [Paraoxon results in decreased activity of ACHE protein] (PMID 16193528)
- Trimedoxime inhibits the reaction [Paraoxon results in decreased activity of ACHE protein] (PMID 18617161, 21673941, 27693733)
- trimethylene-bis(4-hydroxyiminomethylpyridinium) inhibits the reaction [Paraoxon results in decreased activity of ACHE protein] (PMID 26210933)
- ALB protein results in decreased susceptibility to Paraoxon (PMID 20211614)
- ALB protein results in decreased susceptibility to [Paraoxon results in decreased activity of BCHE protein] (PMID 20211614)
- ALB protein results in increased hydrolysis of Paraoxon (PMID 20211614)
- Amodiaquine inhibits the reaction [Paraoxon results in decreased activity of BCHE protein] (PMID 29614332)
- asoxime chloride inhibits the reaction [Paraoxon results in decreased activity of BCHE protein] (PMID 27693733)
- BCHE protein inhibits the reaction [Paraoxon results in decreased activity of BCHE protein] (PMID 23178380)
- BCHE protein results in decreased susceptibility to Paraoxon (PMID 31201777)
- Glucosides inhibits the reaction [Paraoxon results in decreased activity of BCHE protein] (PMID 20227398)
- Metoclopramide inhibits the reaction [Paraoxon binds to and results in decreased activity of BCHE protein] (PMID 12518340)
- Obidoxime Chloride inhibits the reaction [Paraoxon results in decreased activity of BCHE protein] (PMID 27693733)
- Paraoxon binds to and results in decreased activity of BCHE protein (PMID 12518340, 15669026)
- pralidoxime inhibits the reaction [Paraoxon results in decreased activity of BCHE protein] (PMID 20227398, 29614332)
- pyridine-4-aldoxime inhibits the reaction [Paraoxon results in decreased activity of BCHE protein] (PMID 20227398)
- pyridoxaloxime analog inhibits the reaction [Paraoxon results in decreased activity of BCHE protein] (PMID 27693733)
- Ranitidine inhibits the reaction [Paraoxon results in decreased activity of BCHE protein] (PMID 16193528)
- Tiapamil Hydrochloride inhibits the reaction [Paraoxon results in decreased activity of BCHE protein] (PMID 16193528)
- Trimedoxime inhibits the reaction [Paraoxon results in decreased activity of BCHE protein] (PMID 18617161, 27693733)
- Cyclosporine inhibits the reaction [Paraoxon results in increased activity of CASP3 protein] (PMID 11032765)
- Paraoxon inhibits the reaction [Beclomethasone results in increased expression of CYP3A5 mRNA] (PMID 24555085)
- Paraoxon binds to [DDC protein binds to Pyridoxal Phosphate] (PMID 35151785)
- Atropine inhibits the reaction [Paraoxon results in increased expression of FOS mRNA] (PMID 21787676)
- Paraoxon binds to [GAD1 protein binds to Pyridoxal Phosphate] (PMID 35151785)
- Paraoxon binds to [GAD2 protein binds to Pyridoxal Phosphate] (PMID 35151785)
- Paraoxon binds to [HDC protein binds to Pyridoxal Phosphate] (PMID 35151785)
- 2-hydroxyquinoline inhibits the reaction [PON1 protein results in increased hydrolysis of Paraoxon] (PMID 21382471)
- 4-hydroxy-2-nonenal inhibits the reaction [PON1 protein results in increased hydrolysis of Paraoxon] (PMID 15375178)
- Arachidonic Acid inhibits the reaction [PON1 protein results in increased hydrolysis of Paraoxon] (PMID 15375178)
- [Ascorbic Acid co-treated with Copper Sulfate] inhibits the reaction [PON1 protein results in increased hydrolysis of Paraoxon] (PMID 15375178)
- [Ascorbic Acid co-treated with ferrous sulfate] inhibits the reaction [PON1 protein results in increased hydrolysis of Paraoxon] (PMID 15375178)
- Calcium Chloride promotes the reaction [PON1 protein results in increased hydrolysis of Paraoxon] (PMID 16052486)
- [Calcium results in increased activity of PON1 protein] which results in decreased susceptibility to Paraoxon (PMID 27132127)
- [Egtazic Acid results in decreased activity of PON1 protein] which results in increased susceptibility to Paraoxon (PMID 27132127)
- Hydrogen Peroxide inhibits the reaction [PON1 protein results in increased hydrolysis of Paraoxon] (PMID 15375178)
- Linoleic Acid inhibits the reaction [PON1 protein results in increased hydrolysis of Paraoxon] (PMID 15375178)
- lysophosphatidylglycerol inhibits the reaction [PON1 protein results in increased hydrolysis of Paraoxon] (PMID 15375178)
- lysophosphatidylinositol inhibits the reaction [PON1 protein results in increased hydrolysis of Paraoxon] (PMID 15375178)
- Oleic Acid inhibits the reaction [PON1 protein results in increased hydrolysis of Paraoxon] (PMID 15375178)
- Oxygen promotes the reaction [PON1 protein affects the metabolism of Paraoxon] (PMID 16391483)
- palmitoleic acid inhibits the reaction [PON1 protein results in increased hydrolysis of Paraoxon] (PMID 15375178)
- [Polyethylene Glycols binds to PON1 protein] which results in increased hydrolysis of Paraoxon (PMID 22414384)
- PON1 3' UTR SNP affects the hydrolysis of Paraoxon (PMID 20839225)
- PON1 gene polymorphism affects the susceptibility to Paraoxon (PMID 20839225)
- PON1 intron SNP affects the hydrolysis of Paraoxon (PMID 20839225)
- PON1 protein affects the metabolism of Paraoxon (PMID 11304470, 15924216, 16079929)
- PON1 protein mutant form results in decreased susceptibility to Paraoxon (PMID 23159884)
- PON1 protein mutant form results in increased hydrolysis of Paraoxon (PMID 23159884, 27256520)
- PON1 protein polymorphism affects the hydrolysis of Paraoxon (PMID 9313934)
- PON1 protein polymorphism affects the metabolism of Paraoxon (PMID 15924216, 19071155, 25867687)
- PON1 protein polymorphism affects the reaction [PON1 protein results in increased hydrolysis of Paraoxon] (PMID 19446239)
- PON1 protein results in increased hydrolysis of Paraoxon (PMID 15375178, 16052486, 16055108)
- PON1 protein results in increased metabolism of Paraoxon (PMID 21629682)
- Pyruvaldehyde inhibits the reaction [PON1 protein results in increased hydrolysis of Paraoxon] (PMID 15375178)

Effects on cell and tissue processes:
- Paraoxon results in decreased cell population proliferation, in Neural Stem Cells, Cell Line (PMID 24413757)
- Paraoxon results in decreased cell population proliferation, in Salivary Glands, Cell Line (PMID 24486155)
- Paraoxon results in decreased cell population proliferation, in Bone Marrow, Mesenchymal Stem Cells, Cells, Cultured (PMID 28174098)
- Paraoxon results in increased cellular response to DNA damage stimulus, in Salivary Glands, Cell Line (PMID 24486155)
- PON1 protein mutant form promotes the reaction [[Atropine co-treated with Obidoxime Chloride] inhibits the reaction [Paraoxon results in decreased cholinesterase activity]], in Blood (PMID 27256520)
- Paraoxon affects fat cell differentiation, in Bone Marrow, Mesenchymal Stem Cells, Cells, Cultured (PMID 28174098)
- Paraoxon results in increased neuron differentiation, in Neural Stem Cells, Cell Line (PMID 24413757)
- Paraoxon inhibits the reaction [Tretinoin results in increased neuron projection extension], in Neural Stem Cells, Cell Line, Tumor (PMID 27939611)
- Paraoxon results in increased positive regulation of apoptotic process, in Neural Stem Cells, Cell Line, Tumor (PMID 11032765)
- Paraoxon results in increased positive regulation of cell death, in Neural Stem Cells, Cell Line, Tumor (PMID 27939611)
